A KEGG ortholog group

[Functional classification]
* KEGG Orthology (KO) > Brite Hierarchies > Protein families: signaling and cellular processes > Cilium and associated proteins
* Cilium and associated proteins > Motile cilia and associated proteins > Sperm associated proteins

Name of this ortholog: c-Myc-binding protein
KEGG ortholog K25550
Symbol: MYCBP

[Genes in model organisms]
* Homo sapiens (human): MYCBP
* Mus musculus (house mouse): Mycbp
* Rattus norvegicus (rat): Mycbp
* Danio rerio (zebrafish): mycbp

[References]
* Taira T et al. AMY-1, a novel C-MYC binding protein that stimulates transcription activity of C-MYC. Genes Cells 3:549-65 (1998) PMID:9797456
